Relevance of Plant-Derived Se Compounds to Human Health in the SARS-CoV-2 (COVID-19) Pandemic Era
The Relevance of Plant-Derived Se Compounds to Human Health in the SARS-CoV-2 (COVID-19) Pandemic Era. Leonardo Warzea Lima, et al. Antioxidants (Basel). 2021 Jul;10(7):1031. PMC8300636, F1

Flux of Se compounds from plants to humans. Top: metabolic pathway of Se in plants. Bottom: assimilation of Se compounds in human cells and specific mechanism of SeCys insertion in selenoproteins. In blue are compounds produced by all plants, in green are those specifically produced by Se-hyperaccumulators and in yellow are those generated in plant species belonging to Brassicaceae, Capparidaceae, and Euphorbiaceae families. Enzymes are indicated in red. All acronimous are given in the text.

Automatic matches of the figure's words to Homo sapiens gene names (unchecked): CS, CBL, HP, PSTK, HLA-DRB1, SEPSECS
